# Rdh14 (Retinol dehydrogenase 14, Q9ERI6), Mus musculus

Lipid metabolism enzyme curated in SwissLipids (SLP:000001820). Curated reactions: 3.

1. 9-cis-retinal + NADPH + H(+) => 9-cis-retinol + NADP(+) (RHEA:54918)
2. 11-cis-retinal + NADPH + H(+) => 11-cis-retinol + NADP(+) (RHEA:54914)
3. all-trans-retinal + NADPH + H(+) => all-trans-retinol + NADP(+) (RHEA:25035)